Compound: Oplophorus luciferin
KEGG compound C15037
Also called: 8-Benzyl-2-(4-hydroxybenzyl)-6-(4-hydroxyphenyl)imidazo-[1,2a]pyrazin-3(7H)-one; Coelenterazine

## Properties
* Formula: C26H21N3O3
* Exact mass: 423.1583
* Mol weight: 423.4632

## Reactions
* Oplophorus luciferin + Oxygen <=> Oxidized Oplophorus luciferin + hn + CO2 (R07128, EC 1.13.12.13)

## Cross-references
* CAS: 55779-48-1
* PubChem: 17396034
* ChEBI: 2311
* NIKKAJI: J474.554J
